Chitin degradation in Escherichia coli (strain 55989 / EAEC)

Class: Glycan degradation

Member: Chitooligosaccharide deacetylase, gene chbG (EC55989_1901), UniProt B7L6K7, EC 3.5.1.105
  N,N'-diacetylchitobiose + H2O = N-acetyl-beta-D-glucosaminyl-(1->4)-D-glucosamine + acetate [RHEA:27469]
  diacetylchitobiose-6'-phosphate + H2O = N'-monoacetylchitobiose-6'-phosphate + acetate [RHEA:35083]
  Cofactors: Mg(2+)
  Location: Cytoplasm
  Evidence for the pathway: by sequence model
